Red blood cell metabolic pathways affected by caffeine exposure
The “morning cup of joe” as a modifiable factor in blood transfusion. Tiffany A. Thomas, et al. Haematologica. 2026 Mar 01;111(3). PMC12951179, F1

Red blood cell metabolic pathways affected by caffeine exposure. Schematic diagram indicating that caffeine is both a competitive inhibitor of adenosine binding to the ADORA2b adenosine receptor, which downregulates subsequent downstream signaling through AMP-activated protein kinase, and a direct inhibitor of glucose-6-phosphate dehydrogenase, the rate-limiting enzyme in the pentose phosphate pathway. Taken together, this demonstrates that caffeine negatively affects the three major red blood cell pathways that utilize glucose (i.e., glycolysis, the Luebering-Rapoport pathway, and the pentose phosphate pathway), thereby inhibiting their synthetic capacities (downward facing red arrows) to generate energy (i.e., ATP), enhance oxygen offloading by hemoglobin (i.e., 2,3-BPG); and resist storage-induced oxidative stress (i.e., NADPH); respectively. ADORA2b: an adenosine receptor; AMPK: AMP-activated protein kinase; ATP: adenosine triphosphate; BPGM: biphosphoglycerate mutase; 1,7DMU: 1,7-dimethyluric acid; 1,3,7TMU: 1,3,7-trimethyluric acid; CYP1A2 and CYP2A6: two cytochrome p450 isoforms; LRP: Luebering-Rapoport pathway; GLUT1: glucose transporter 1; Glc-6-P: glucose-6-phosphate; G6PD: glucose-6-phosphate dehydrogenase; PPP: pentose phosphate pathway; RBC: red blood cell

Candidate Homo sapiens genes, from OCR of the figure and alias matching: CYP1A2, CYP2A6, ADORA2B, G6PD, BPGM
Candidate Mus musculus genes, from OCR of the figure and alias matching: Cyp1a2, Adora2b, Bpgm
